Reaction: CTP (MNXM1103718) + Flavodoxin (reduced) - obsolete (MNXM727502) = dCTP (MNXM360) + Flavodoxin (oxidized) - obsolete (MNXM727218) + H2O (WATER)
Not balanced or not checked.
Compounds:
- CTP (MNXM1103718; chebi:37563), C9H12N3O14P3, charge -4, SMILES NC1=NC(=O)N([C@@H]2O[C@H](COP(=O)([O-])OP(=O)([O-])OP(=O)([O-])[O-])[C@@H](O)[C@H]2O)C=C1
- Flavodoxin (reduced) - obsolete (MNXM727502; biggM:fldrd)
- dCTP (MNXM360; chebi:61481), C9H12N3O13P3, charge -4, SMILES NC1=NC(=O)N([C@H]2C[C@H](O)[C@@H](COP(=O)([O-])OP(=O)([O-])OP(=O)([O-])[O-])O2)C=C1
- Flavodoxin (oxidized) - obsolete (MNXM727218; biggM:fldox)
- H2O (WATER; mnx:WATER), H2O, charge 0, SMILES [H]O[H]

The same reaction in each source database:
- BiGG: DCTP C9H12N3O13P3 + H2O H2O + Flavodoxin (oxidized) - obsolete = CTP C9H12N3O14P3 + Flavodoxin (reduced) - obsolete

Names: Ribonucleoside-triphosphate reductase (CTP) (flavodoxin)

Source identifiers: BiGG RNTR3c
MetaNetX MNXR104077
